MNXR157221: Exchange of ValTrpPhe

Reaction: Valyl-Tryptophanyl-Phenylalanine (MNXM744980) [side 1] = Valyl-Tryptophanyl-Phenylalanine (MNXM744980) [side 2]
Mass and charge balanced. Transport between compartments.
Compounds:
- Valyl-Tryptophanyl-Phenylalanine (MNXM744980; biggM:valtrpphe), C25H30N4O4, charge 0, SMILES CC(C)[C@@H](N)C(=O)N[C@@H](CC1=CNC2=C1C=CC=C2)C(=O)N[C@H](CC1=CC=CC=C1)C(=O)O

The same reaction in each source database:
- BiGG EX_valtrpphe_e (Exchange of ValTrpPhe): Valyl-Tryptophanyl-Phenylalanine [model boundary] = Valyl-Tryptophanyl-Phenylalanine [extracellular]
